MNXR180487: Phosphoribosyl-ATP Pyrophosphohydrolase

Reaction: diphosphate + 1-(5-phospho-beta-D-ribosyl)-5'-AMP = Phophoribosyl ATP + H2O
Not balanced or not checked.
EC numbers: 3.6.1.31 (phosphoribosyl-ATP diphosphatase)

The same reaction in each source database:
- ModelSEED rxn33997 (Phosphoribosyl-ATP Pyrophosphohydrolase; JM_Cre_383): H2O + Phophoribosyl ATP = PPi + Phosphoribosyl-AMP
